Metabolic capabilities among distinct lineages within the Brockarchaeota phylum
Brockarchaeota, a novel archaeal phylum with unique and versatile carbon cycling pathways. Valerie De Anda, et al. Nat Commun. 2021;12:2404. PMC8065059, F4

Fermentation panel: Brockarchaeota can breakdown and assimilate of high molecular-weight plant-derived polysaccharides via fermentation and produce ATP by substrate-level phosphorylation via concerted action of PFO (present in all except QC4_43 and JZ-2.136), and ACD, present in hot spring genomes (GD2_1, JZ-1.89, DRTY-6.80, JZ-1.89, QC4_43, QZM_A2, QZM_A3). Acetate can also be assimilated back to acetyl-CoA by an acetyl-CoA synthetase (ACS). Anaerobic methylotrophy panel: convergent pathways for formaldehyde and methylated compound assimilation also exist in Brockarchaeota. The RuMP (shown in black), reductive glycine pathway (rGlyP, shown in green), tetrahydrofolate methyl branch (H4F-methyl, shown in blue), and methyltransferase system (shown in purple) that can lead to biomass production and energy conservation. An undescribed protein may be involved in the transfer of C1 moiety from the corrinoid protein to tetrahydrofolate (dashed purple arrows and be metabolized via H4F methyl branch of the WLP (blue arrows). Chemolithotrophy panel: brockarchaeota found in hot springs may increase their energy yield from the oxidation of geothermally abundant compounds such as mercury (Hg), arsenate (AsO43-), hydrogen (H2), and elemental sulfur (S°). Abbreviations. Pathways: EMP Embden-Meyerhof-Parnas, NOPPP Non-Oxidative Pentoses Phosphate Pathway, WLP Wood–Ljungdahl pathway. Enzymes: PFO pyruvate ferredoxin oxidoreductase, and ACD acetate-CoA ligase (ADP-forming), PFL pyruvate formate lyase, ACS acetyl-CoA synthetase, AFOR tungsten-dependent aldehyde ferredoxin oxidoreductase, BDH butanol dehydrogenase (FTL) tetrahydrofolate (H4F) ligase, FolD methenyl-THF cyclohydrolase/methylene-THF dehydrogenase, methylene-THF reductase MTHFR (methyltransferase system (MT), GlyA, serine hydroxymethyltransferase (GlyA), SDA-like serine deaminase-like protein, GCS glycine-cleavage system. Compounds: TMA trimethylamine. Dashed lines indicate potential novel enzymatic steps. White circles indicate enzymatic steps confirmed with phylogeny (more details can be found in Supplementary Figure ). Created with BioRender.com.

Automatic matches of the figure's words to Homo sapiens gene names (unchecked): ACD, FTL, MTHFR
